# Follicle-stimulating hormone receptor

Organism: Homo sapiens
Source: CORUM
Cell line: HEK293 cells
Purification: bioluminescence resonance energy transfer
Reference: PMID 33299978

Both FSHR and GPER existed as pre-existing monomers, homomers, and heteromers. Although both receptors formed a similar percentage of monomers, within the associated populations FSHR exhibited a greater number of homomers over heteromers, whereas conversely the predominant associated form for GPER was heteromers with FSHR. FSHR exhibited a range of homomeric complexes (from dimers, to a range of oligomers) (PMID: 33299978).

Subunits (1):
- FSHR (follicle stimulating hormone receptor): Follicle-stimulating hormone receptor; 2 copies

Synonyms: FSHR homodimer; FSHR homooligomer
Functions: G protein-coupled receptor signaling pathway; follicle-stimulating hormone signaling pathway
Disease: Mutation-provoked misfolding of the follicle-stimulating hormone receptor (FSHR) is the cause of primary ovarian failure. In the case of the misfolded A189V human FSHR, in vitro exposure of Cos-7 cells expressing this mutant receptor to the thienopyr(im)idine Org41841 resulted in almost a twofold increase in plasma membrane expression and FSH-stimulated cAMP production without significantly altering mRNA expression of the receptor or its ligand binding affinity. An in vitro study on several misfolded human FSHRs leading to primary hypogonadism employed the dihydrobenzoindazole small molecule analogue CAN1404. Of the eleven FSHR mutants with severely reduced cell surface expression, significant rescue was achieved for six by treatment with CAN1404 for 24 h and a corresponding increase in FSH-induced signaling was observed for four of these misfolded mutants, indicating functional recovery (PMID: 34830210).
Drugs: Human follicle-stimulating hormone (hFSH; follitropin alfa) can be employed therapeutically to induce ovarian follicular development in assisted reproduction treatments. Follicle-stimulating hormone (FSH) is a complex heterodimeric glycoprotein (secreted by the anterior pituitary gland) that activates the FSH receptor (PMID: 19344190). Corifollitropin alfa is a fusion product of human follicle-stimulating hormone (FSH) and the C-terminal peptide of the beta-subunit of human chorionic gonadotropin (hCG) produced by recombinant DNA technology. It has the same pharmacologic activity as FSH and recombinant FSH (rFSH; follitropin alfa; follitropin beta), but with a slower absorption and a longer half-life. Corifollitropin alfa is indicated as a multifollicular stimulant for women undergoing controlled ovarian stimulation using gonadotropin-releasing hormone (GnRH) antagonist-assisted reproduction protocols (PMID: 21815699).
